lysionotin
Homo sapiens, Comparative Toxicogenomics Database, MeSH C561747

Lysionotin results in increased cleavage of protein:
- CASP3, CASP8, CASP9, PARP1 (PMID 33989594)

Lysionotin results in increased expression of protein:
- BAD, BAX, FASLG (PMID 33989594)

Lysionotin results in decreased expression of protein:
- BCL2L1, HMOX1, NFE2L2 (PMID 33989594)

Interactions in context:
- acetyl-aspartyl-glutamyl-valyl-aspartal inhibits the reaction [lysionotin results in increased expression of BAX protein] (PMID 33989594)
- acetyl-aspartyl-glutamyl-valyl-aspartal inhibits the reaction [lysionotin results in increased cleavage of CASP3 protein] (PMID 33989594)
- acetyl-aspartyl-glutamyl-valyl-aspartal inhibits the reaction [lysionotin results in increased expression of FASLG protein] (PMID 33989594)
- acetyl-aspartyl-glutamyl-valyl-aspartal inhibits the reaction [lysionotin results in increased cleavage of PARP1 protein] (PMID 33989594)

Effects on cell and tissue processes:
- acetyl-aspartyl-glutamyl-valyl-aspartal inhibits the reaction [lysionotin results in increased apoptotic process], in Hep G2 Cells (PMID 33989594)
- acetyl-aspartyl-glutamyl-valyl-aspartal inhibits the reaction [lysionotin results in increased apoptotic process], in Liver, Cell Line, Tumor (PMID 33989594)
- lysionotin results in increased apoptotic process, in Hep G2 Cells (PMID 33989594)
- lysionotin results in increased apoptotic process, in Liver, Cell Line, Tumor (PMID 33989594)
- lysionotin results in decreased cell growth, in Hep G2 Cells (PMID 33989594)
- lysionotin results in decreased cell growth, in Liver, Cell Line, Tumor (PMID 33989594)
- lysionotin results in decreased cell migration, in Hep G2 Cells (PMID 33989594)
- lysionotin results in decreased cell migration, in Liver, Cell Line, Tumor (PMID 33989594)
- lysionotin results in decreased cell population proliferation, in Hep G2 Cells (PMID 33989594)
- lysionotin results in decreased cell population proliferation, in Liver, Cell Line, Tumor (PMID 33989594)
- acetyl-aspartyl-glutamyl-valyl-aspartal inhibits the reaction [lysionotin results in decreased cellular metabolic process], in Hep G2 Cells (PMID 33989594)
- acetyl-aspartyl-glutamyl-valyl-aspartal inhibits the reaction [lysionotin results in decreased cellular metabolic process], in Liver, Cell Line, Tumor (PMID 33989594)
- lysionotin results in decreased cellular metabolic process, in Hep G2 Cells (PMID 33989594)
- lysionotin results in decreased cellular metabolic process, in Liver, Cell Line, Tumor (PMID 33989594)
- lysionotin affects reactive oxygen species metabolic process, in Hep G2 Cells, Intracellular Space (PMID 33989594)
- lysionotin affects reactive oxygen species metabolic process, in Liver, Cell Line, Tumor, Intracellular Space (PMID 33989594)
- [lysionotin affects reactive oxygen species metabolic process] which results in increased abundance of Reactive Oxygen Species, in Hep G2 Cells, Intracellular Space (PMID 33989594)
- [lysionotin affects reactive oxygen species metabolic process] which results in increased abundance of Reactive Oxygen Species, in Liver, Cell Line, Tumor, Intracellular Space (PMID 33989594)
- acetyl-aspartyl-glutamyl-valyl-aspartal inhibits the reaction [lysionotin affects regulation of mitochondrial membrane potential], in Hep G2 Cells, Mitochondria (PMID 33989594)
- acetyl-aspartyl-glutamyl-valyl-aspartal inhibits the reaction [lysionotin affects regulation of mitochondrial membrane potential], in Liver, Cell Line, Tumor, Mitochondria (PMID 33989594)
- lysionotin affects regulation of mitochondrial membrane potential, in Hep G2 Cells, Mitochondria (PMID 33989594)
- lysionotin affects regulation of mitochondrial membrane potential, in Liver, Cell Line, Tumor, Mitochondria (PMID 33989594)
